Phenylpropanoid biosynthesis pathway from Solanum trilobatum by KEGG analysis showing the different identified enzymes (one color for each Enzyme Code or EC)
RNA sequencing and de novo assembly of Solanum trilobatum leaf transcriptome to identify putative transcripts for major metabolic pathways. Adil Lateef, et al. Sci Rep. 2018;8:15375. PMC6194071, F5

Phenylpropanoid biosynthesis pathway from Solanum trilobatum by KEGG analysis showing the different identified enzymes (one color for each Enzyme Code or EC). KEGG pathway map 00940 is adapted here from http://www.kegg.jp/kegg/kegg1.html. The KEGG database has been described previously–.
